hsa-let-7e-5p
Homo sapiens, DIANA-TarBase

Experimentally supported targets (352):
ATP13A3, ZFHX4, GATM, BACH1, FANCM, SYNE1, GMFB, S100PBP, FUCA1, TSPYL1, CCND2, VGLL3, NUP58, SUPT4H1, CDH18, MTMR12, UTY, TTI1, FAM43A, CTSC, TRIM25, MT-ND3, VEZT, RAB11FIP2, CD80,
ARID3A, RC3H2, STARD13, KMT2D, CHD8, RBM19, RRM2, ERO1A, MAP3K2, HOXA9, STK38L, MARCHF5, TEAD4, HTT, DSEL, MED19, SRRM2, PDCD11, IFI44L, MIEF1, STK4, TNFSF9, BLOC1S4, IRS2, ACBD5,
GTPBP8, SVIL, MYC, GLS, SMC1A, PPP2R5D, ZNF644, SP1, CCL7, RNF111, TAF5L, GLUL, BRMS1L, EIF3D, ASB1, DIP2B, CLUH, FAR1, GTF2A1, KIF1B, ATP6V1G1, SMARCC1, CNTRL, NCKAP5L, UBE2V2,
H2AZ2, FNTB, COL4A2, GPD2, CRY2, WSB1, MED13L, RDX, NT5C2, NEMP1, PNKD, TGFBR3, ANKRD52, XRN1, ERCC6, H2BC18, NCOR1, TMPO, DYNC1H1, FZD2, GNS, RNF44, SHMT2, PRKAA1, RIMOC1,
MOB1A, CYTH3, UBR2, WDR48, TBX3, TUBB2A, PSMB2, LSR, YOD1, EPG5, RRAGC, SLC30A7, NHLRC3, CUL2, SESN2, FCHO2, WIPI2, NR4A1, TRRAP, TENT2, ZSWIM6, LAMC1, RAB3GAP2, FKBP3, PREX1,
GNG5, YWHAQ, RNF167, RSL1D1, LCOR, NARF, PTGS2, UGCG, PSAP, DNASE1, IGDCC4, PDE4DIP, HIPK2, SRGN, PEX11B, PPM1G, CALU, CMKLR1, RAI2, GSR, SPN, PPP1CA, LRIG3, PDCD4, GPR85,
ZFP36, FBXO6, MEAK7, GPR63, EYA3, IKZF2, HLA-C, RIMKLA, RB1CC1, IL1A, TET3, SETD1A, NNT, SERPINH1, VGLL4, RACGAP1, FBN1, NEK9, EIF5B, PIEZO2, GPX7, TRAK1, CBX5, POLR3D, ZFHX2,
HMGCS1, MIB1, TGOLN2, MDM4, SIK1, EHMT1, CDCA3, MSH6, ZNF852, ABT1, ATP6V1C1, KIF2A, CCNI, OXSR1, ZNF451, RFTN1, ZBTB5, LRP1, ARHGEF7, LY6K, RANBP2, CCDC71L, TRIB1, TPP2, PLEC,
GPCPD1, NUP155, FBXL5, BIRC6, GLB1, ADAM9, ALDOA, MAPK6, NAP1L1, MED18, YAP1, STX3, IGF1R, CBL, PXT1, IGF2BP2, CKAP4, ALG3, NDUFV3, CENPP, GLRX5, ACTR3, MT-ND1, CASP8AP2, HAS2,
DICER1, MACC1, CEP290, CREB3L2, HIVEP2, TAB2, STARD7, NAA30, ZNF691, MT-CO3, PDPR, DDX6, KLF10, DCP2, SH3TC1, OGA, TSC22D2, LRBA, AP3M1, CLDN12, COQ10B, PARP1, UBE2K, ACTG1, MIDEAS,
SLCO5A1, CPEB4, MTMR14, ZNF236, PRKAB2, SLC16A3, MT-ND5, NBEAL2, TSC1, DUSP5, FADS3, SENP5, PLEKHM2, THBS1, ABCF1, REV3L, GARS1, NIPA1, WNK1, RPL27A, PPIF, GEMIN4, PBX3, DHTKD1, MIDN,
UBASH3B, NFAT5, MT-ND2, EIF4E2, SEC31A, HMGA2, RBMS2, CDK13, HSP90B1, PSKH1, SEMA4B, ZDHHC6, DHX15, DUSP2, SERINC3, SERBP1, OSGEPL1, TNFAIP3, UBE2D3, ZBTB32, MT-ATP8, TTC17, NXF1, QNG1, FST,
FNDC3A, ANKRD40, KLHL24, PLEKHA8, ENSG00000105663, GPHN, CNOT1, DUSP4, MLLT10, FAM222B, RBFOX2, AGO1, SEMA4C, DST, XPO5, BDP1, IGF2BP1, PFKFB3, PMPCA, PNP, LRRC8A, ZNF121, CTSA, PI4KA, CCND1,
IPO4, MAP2K4, USP9X, PPIG, KPNA5, CNTLN, PGD, MT-ATP6, STK40, MELTF, ARFGEF2, KDM6A, MYO1E, SKIL, MBD6, SUB1, SLC29A1, HIF1AN, MTMR9, XIAP, RHOBTB3, ITSN2, UAP1, TTLL11, PRDM2,
PATL1, NCBP1
